L-phenylalanine biosynthesis in Pseudomonas aeruginosa (strain ATCC 15692 / DSM 22644 / CIP 104116 / JCM 14847 / LMG 12228 / 1C / PRS 101 / PAO1)

Class: Amino-acid biosynthesis

Sub-pathway: L-phenylalanine from L-arogenate
Step 1 of 1: Cyclohexadienyl dehydratase, gene pheC (PA3475), UniProt Q01269, EC 4.2.1.51, 4.2.1.91
  prephenate + H(+) = 3-phenylpyruvate + CO2 + H2O [RHEA:21648]
  L-arogenate + H(+) = L-phenylalanine + CO2 + H2O [RHEA:12536]
  Location: Periplasm

Sub-pathway: phenylpyruvate from prephenate
Step 1 of 1: Bifunctional chorismate mutase/prephenate dehydratase, gene pheA (PA3166), UniProt Q9HZ67, EC 5.4.99.5, 4.2.1.51
  chorismate = prephenate [RHEA:13897]
  prephenate + H(+) = 3-phenylpyruvate + CO2 + H2O [RHEA:21648]
  Location: Cytoplasm
  Function: Catalyzes the Claisen rearrangement of chorismate to prephenate and the decarboxylation/dehydration of prephenate to phenylpyruvate.
  Evidence for the pathway: by similarity
Step 1 of 1: Cyclohexadienyl dehydratase, gene pheC (PA3475), UniProt Q01269, EC 4.2.1.51, 4.2.1.91
  prephenate + H(+) = 3-phenylpyruvate + CO2 + H2O [RHEA:21648]
  L-arogenate + H(+) = L-phenylalanine + CO2 + H2O [RHEA:12536]
  Location: Periplasm
  Function: Forms alternative pathway for phenylalanine biosynthesis. Can catalyze two reactions: prephenate dehydratase and arogenate dehydratase. May have a role in chemotaxis or transport.
